Left side:
- (S)-3-amino-3-phenylpropanoate [(S)-3-ammonio-3-phenylpropanoate]: CHEBI:68506; formula C9H11NO2, charge 0; SMILES [NH3+][C@@H](CC(=O)[O-])c1ccccc1
- pyruvate: CHEBI:15361; formula C3H3O3, charge -1; SMILES CC(=O)C(=O)[O-]
Right side:
- 3-oxo-3-phenylpropanoate [3-oxo-3-phenylpropionate]: CHEBI:22731; formula C9H7O3, charge -1; SMILES O=C([O-])CC(=O)c1ccccc1
- L-alanine [L-alanine zwitterion]: CHEBI:57972; formula C3H7NO2, charge 0; SMILES C[C@H]([NH3+])C(=O)[O-]
Reaction SMILES (left to right): [NH3+][C@@H](CC(=O)[O-])C1=CC=CC=C1.CC(=O)C(=O)[O-]>>O=C([O-])CC(=O)C1=CC=CC=C1.C[C@H]([NH3+])C(=O)[O-]
Status: approved, chemically balanced.

Enzymes curated in Swiss-Prot (1 proteins, 1 organisms):
- Variovorax paradoxus: Beta-phenylalanine transaminase (H8WR05; experimental; PMID:23087034)

Literature: PMID:23087034

These participants make up RHEA:47324: (S)-3-amino-3-phenylpropanoate + pyruvate = 3-oxo-3-phenylpropanoate + L-alanine
